Caption: CD44 structure and downstream signaling pathways, adapted from (). (A) Top: CD44 gene structure. CD44 full-length pre-mRNA consists of 20 (mice) or 19 (human) exons, the first and last 5 of which are constant and 9-10 exons in the middle are variable (v) exons regulated by alternative splicing. Bottom: standard (CD44s) and most widely studied cancer-associated alternatively spliced variant isoforms (CD44v3 and CD44v6). Exon coloring parallels corresponding protein domains. (B) CD44 protein structure. Four main regions of the CD44 protein are presented with exon matching colors: constant extracellular ligand binding domain, variable extracellular domain, constant transmembrane domain, and cytoplasmic domain. (C) Main CD44-mediated downstream signaling pathways. Canonical CD44 activation relies on extracellular ligand stimulation, such as HA and subsequent PI3K and MAPK pathway activation, which leads to cancer cell metabolic shift and resistance to apoptotic stimuli. Via intracellular ERM protein recruitment, the cytoplasmic tail of CD44 can either interact with VEGFR and support tumor angiogenesis or promote cytoskeletal changes and promote cancer cell invasion. Additionally, CD44 may act as a coreceptor for several receptor tyrosine kinases, such as Met, to facilitate cancer progression. ERM: ezrin, radixin, and moesin. VEGFR: Vascular endothelial growth factor receptor.
Paper: CD44 in Ovarian Cancer Progression and Therapy Resistance—A Critical Role for STAT3. Antons Martincuks, et al. Front Oncol. 2020;10:589601. PMC7736609, F1
Pathway figure: CD44 structure and downstream signaling pathways, adapted from ()
